low specificity l-threonine aldolase (ltaA, PA5413)

Organism: Pseudomonas aeruginosa PAO1
Location: Unknown
General function: cellular amino acid metabolic process, glycine metabolic process, L-serine metabolic process, threonine metabolic process, threonine catabolic process
Specific function: pyridoxal phosphate binding, catalytic activity, threonine aldolase activity